Hayer2005_AMPAR_traff_model1 (BioModels MODEL9086518048) (part 2 of 7)

Publication: PMID 16110334

9. CaMKII_slash_CaMKII_minus_bind_minus_CaM_minus_PSD: CaMKII_slash_CaMKII_minus_PSD [geometry_sbo_1_sbc_] + CaM_slash_CaM_minus_Ca4_minus_PSD [geometry_sbo_1_sbc_] <=> CaMKII_slash_CaMKII_minus_CaM_minus_PSD [geometry_sbo_1_sbc_]
   rate = kf * CaMKII_slash_CaMKII_minus_PSD * CaM_slash_CaM_minus_Ca4_minus_PSD - kb * CaMKII_slash_CaMKII_minus_CaM_minus_PSD
   with kf = 4.99998e-16 litre^2 10^-6 mole^-1 second^-1, kb = 0 litre second^-1
10. CaMKII_slash_CaMKII_minus_thr286_minus_bind_minus_CaM_minus_PSD: CaMKII_slash_CaMKII_minus_thr286_minus_PSD [geometry_sbo_1_sbc_] + CaM_slash_CaM_minus_Ca4_minus_PSD [geometry_sbo_1_sbc_] <=> CaMKII_slash_CaMKII_minus_thr286_minus_CaM_minus_PSD [geometry_sbo_1_sbc_]
   rate = kf * CaMKII_slash_CaMKII_minus_thr286_minus_PSD * CaM_slash_CaM_minus_Ca4_minus_PSD - kb * CaMKII_slash_CaMKII_minus_thr286_minus_CaM_minus_PSD
   with kf = 1.00002e-14 litre^2 10^-6 mole^-1 second^-1, kb = 1e-18 litre second^-1
   Same values as for the main compartment Can the main compartment pool of Ca/CaM be used?
11. CaM_slash_CaM_minus_TR2_minus_bind_minus_Ca: CaM_slash_CaM [geometry] + 2 Ca [geometry] <=> CaM_slash_CaM_minus_TR2_minus_Ca2 [geometry]
   rate = kf * CaM_slash_CaM * Ca^2 - kb * CaM_slash_CaM_minus_TR2_minus_Ca2
   with kf = 6.47991e-15 litre^3 10^-6 mole^-2 second^-1, kb = 6.48e-15 litre second^-1
   Lets use the fast rate consts here. Since the rates are so different, I am not sure whether the order is relevant. These correspond to the TR2C fragment. We use the Martin et al rates here, plus the Drabicowski binding consts. All are scaled by 3X to cell temp. kf = 2e-10 kb = 72 Stemmer & Klee: K1=.9, K2=1.1. Assume 1.0uM for both. kb/kf=3.6e11. If kb=72, kf = 2e-10 (Exactly the same !)....
12. CaM_slash_CaM_minus_TR2_minus_Ca2_minus_bind_minus_Ca: CaM_slash_CaM_minus_TR2_minus_Ca2 [geometry] + Ca [geometry] <=> CaM_slash_CaM_minus_Ca3 [geometry]
   rate = kf * CaM_slash_CaM_minus_TR2_minus_Ca2 * Ca - kb * CaM_slash_CaM_minus_Ca3
   with kf = 3.24002e-16 litre^2 10^-6 mole^-1 second^-1, kb = 9e-16 litre second^-1
   K3 = 21.5, K4 = 2.8. Assuming that the K4 step happens first, we get kb/kf = 2.8 uM = 1.68e6 so kf =6e-6 assuming kb = 10
13. CaM_slash_neurogranin_minus_bind_minus_CaM: CaM_slash_neurogranin [geometry] + CaM_slash_CaM [geometry] <=> CaM_slash_neurogranin_minus_CaM [geometry]
   rate = kf * CaM_slash_neurogranin * CaM_slash_CaM - kb * CaM_slash_neurogranin_minus_CaM
   with kf = 2.70002e-17 litre^2 10^-6 mole^-1 second^-1, kb = 9e-17 litre second^-1
   Surprisingly, no direct info on rates from neurogranin at this time. These rates are based on GAP-43 binding studies. As GAP-43 and neurogranin share near identity in the CaM/PKC binding regions, and also similarity in phosph and dephosph rates, I am borrowing GAP-43 kinetic info. See Alexander et al JBC 262:13 6108-6113 1987
14. CaM_slash_dephosph_minus_neurogranin: CaM_slash_neurogranin_star_ [geometry] <=> CaM_slash_neurogranin [geometry]
   rate = kf * CaM_slash_neurogranin_star_ - kb * CaM_slash_neurogranin
   with kf = 4.5e-19 litre second^-1, kb = 0 litre second^-1
   This is put in to keep the basal levels of neurogranin* experimentally reasonable. From various papers, specially Ramakers et al JBC 270:23 1995 13892-13898, it looks like the basal level of phosph is between 20 and 40%. I est around 25 % The kf of 0.005 gives around this level at basal PKC activity levels of 0.1 uM active PKC.
15. CaM_slash_CaM_minus_TR2_minus_bind_minus_Ca_minus_PSD: CaM_slash_CaM_minus_PSD [geometry_sbo_1_sbc_] + 2 Ca_minus_PSD [geometry_sbo_1_sbc_] <=> CaM_slash_CaM_minus_TR2_minus_Ca2_minus_PSD [geometry_sbo_1_sbc_]
   rate = kf * CaM_slash_CaM_minus_PSD * Ca_minus_PSD^2 - kb * CaM_slash_CaM_minus_TR2_minus_Ca2_minus_PSD
   with kf = 7.2e-16 litre^3 10^-6 mole^-2 second^-1, kb = 7.2e-16 litre second^-1
   Lets use the fast rate consts here. Since the rates are so different, I am not sure whether the order is relevant. These correspond to the TR2C fragment. We use the Martin et al rates here, plus the Drabicowski binding consts. All are scaled by 3X to cell temp. kf = 2e-10 kb = 72 Stemmer & Klee: K1=.9, K2=1.1. Assume 1.0uM for both. kb/kf=3.6e11. If kb=72, kf = 2e-10 (Exactly the same !)....
16. CaM_slash_CaM_minus_TR2_minus_Ca2_minus_bind_minus_Ca_minus_PSD: CaM_slash_CaM_minus_TR2_minus_Ca2_minus_PSD [geometry_sbo_1_sbc_] + Ca_minus_PSD [geometry_sbo_1_sbc_] <=> CaM_slash_CaM_minus_Ca3_minus_PSD [geometry_sbo_1_sbc_]
   rate = kf * CaM_slash_CaM_minus_TR2_minus_Ca2_minus_PSD * Ca_minus_PSD - kb * CaM_slash_CaM_minus_Ca3_minus_PSD
   with kf = 3.6e-17 litre^2 10^-6 mole^-1 second^-1, kb = 1e-16 litre second^-1
   K3 = 21.5, K4 = 2.8. Assuming that the K4 step happens first, we get kb/kf = 2.8 uM = 1.68e6 so kf =6e-6 assuming kb = 10
17. CaM_slash_CaM_minus_Ca3_minus_bind_minus_Ca_minus_PSD: CaM_slash_CaM_minus_Ca3_minus_PSD [geometry_sbo_1_sbc_] + Ca_minus_PSD [geometry_sbo_1_sbc_] <=> CaM_slash_CaM_minus_Ca4_minus_PSD [geometry_sbo_1_sbc_]
   rate = kf * CaM_slash_CaM_minus_Ca3_minus_PSD * Ca_minus_PSD - kb * CaM_slash_CaM_minus_Ca4_minus_PSD
   with kf = 4.65012e-18 litre^2 10^-6 mole^-1 second^-1, kb = 1e-16 litre second^-1
   Use K3 = 21.5 uM here from Stemmer and Klee table 3. kb/kf =21.5 * 6e5 so kf = 7.75e-7, kb = 10
18. CaM_slash_neurogranin_minus_bind_minus_CaM_PSD: CaM_slash_neurogranin_PSD [geometry_sbo_1_sbc_] + CaM_slash_CaM_minus_PSD [geometry_sbo_1_sbc_] <=> CaM_slash_neurogranin_minus_CaM_PSD [geometry_sbo_1_sbc_]
   rate = kf * CaM_slash_neurogranin_PSD * CaM_slash_CaM_minus_PSD - kb * CaM_slash_neurogranin_minus_CaM_PSD
   with kf = 3e-18 litre^2 10^-6 mole^-1 second^-1, kb = 1e-17 litre second^-1
   Surprisingly, no direct info on rates from neurogranin at this time. These rates are based on GAP-43 binding studies. As GAP-43 and neurogranin share near identity in the CaM/PKC binding regions, and also similarity in phosph and dephosph rates, I am borrowing GAP-43 kinetic info. See Alexander et al JBC 262:13 6108-6113 1987
19. CaM_slash_dephosph_minus_neurogranin_PSD: CaM_slash_neurogranin_star__PSD [geometry_sbo_1_sbc_] <=> CaM_slash_neurogranin_PSD [geometry_sbo_1_sbc_]
   rate = kf * CaM_slash_neurogranin_star__PSD - kb * CaM_slash_neurogranin_PSD
   with kf = 5e-20 litre second^-1, kb = 0 litre second^-1
   This is put in to keep the basal levels of neurogranin* experimentally reasonable. From various papers, specially Ramakers et al JBC 270:23 1995 13892-13898, it looks like the basal level of phosph is between 20 and 40%. I est around 25 % The kf of 0.005 gives around this level at basal PKC activity levels of 0.1 uM active PKC.
20. CaM_slash_CaM_minus_Ca3_minus_bind_minus_Ca: CaM_slash_CaM_minus_Ca3 [geometry] + Ca [geometry] <=> CaM_slash_CaM_minus_Ca4 [geometry]
   rate = kf * CaM_slash_CaM_minus_Ca3 * Ca - kb * CaM_slash_CaM_minus_Ca4
   with kf = 4.18499e-17 litre^2 10^-6 mole^-1 second^-1, kb = 9e-16 litre second^-1
   Use K3 = 21.5 uM here from Stemmer and Klee table 3. kb/kf =21.5 * 6e5 so kf = 7.75e-7, kb = 10
21. CaM_slash_equilib: CaM_slash_CaM_minus_Ca4_minus_PSD [geometry_sbo_1_sbc_] <=> CaM_slash_CaM_minus_Ca4 [geometry]
   rate = kf * CaM_slash_CaM_minus_Ca4_minus_PSD - kb * CaM_slash_CaM_minus_Ca4
   with kf = 5.4e-15 litre second^-1, kb = 5.4e-15 litre second^-1
   Diffusional equilibrium between PSD- and cytosolic compartment. According to D. Bary in Cell Movements 2nd ed 2001 D for proteins is 5e-7 cm^2/s giving 10 ms for a translocation of 1 um.
22. PP1_slash_Inact_minus_PP1: PP1_slash_I1_star_ [geometry] + PP1_slash_PP1_minus_active [geometry] <=> PP1_slash_PP1_minus_I1_star_ [geometry]
   rate = kf * PP1_slash_I1_star_ * PP1_slash_PP1_minus_active - kb * PP1_slash_PP1_minus_I1_star_
   with kf = 4.49983e-14 litre^2 10^-6 mole^-1 second^-1, kb = 9e-18 litre second^-1
   K inhib = 1nM from Cohen Ann Rev Bioch 1989, 4 nM from Foukes et al Assume 2 nM. kf /kb = 8.333e-4
23. PP1_slash_dissoc_minus_PP1_minus_I1: PP1_slash_PP1_minus_I1 [geometry] <=> PP1_slash_PP1_minus_active [geometry] + PP1_slash_I1 [geometry]
   rate = kf * PP1_slash_PP1_minus_I1 - kb * PP1_slash_PP1_minus_active * PP1_slash_I1
   with kf = 9e-17 litre second^-1, kb = 0 litre^2 10^-6 mole^-1 second^-1
   Let us assume that the equil in this case is very far over to the right. This is probably safe.
24. PP2B_slash_Ca_minus_bind_minus_CaNAB_minus_Ca2: 2 Ca [geometry] + PP2B_slash_CaNAB_minus_Ca2 [geometry] <=> PP2B_slash_CaNAB_minus_Ca4 [geometry]
   rate = kf * Ca^2 * PP2B_slash_CaNAB_minus_Ca2 - kb * PP2B_slash_CaNAB_minus_Ca4
   with kf = 3.24008e-16 litre^3 10^-6 mole^-2 second^-1, kb = 9e-17 litre second^-1
   This process is probably much more complicated and involves CaM. However, as I can\'t find detailed info I am bundling this into a single step. Based on Steemer and Klee pg 6863, the Kact is 0.5 uM. kf/kb = 1/(0.5 * 6e5)^2 = 1.11e-11
25. PP2B_slash_Ca_minus_bind_minus_CaNAB: PP2B_slash_CaNAB [geometry] + 2 Ca [geometry] <=> PP2B_slash_CaNAB_minus_Ca2 [geometry]
   rate = kf * PP2B_slash_CaNAB * Ca^2 - kb * PP2B_slash_CaNAB_minus_Ca2
   with kf = 9.0072e-13 litre^3 10^-6 mole^-2 second^-1, kb = 9e-17 litre second^-1
   going on the experience with CaM, we put the fast (high affinity) sites first. We only know (Stemmer and Klee) that the affinity is < 70 nM. Assuming 10 nM at first, we get kf = 2.78e-8, kb = 1. Try 20 nM. kf = 7e-9, kb = 1.
26. PP2B_slash_CaMCa4_minus_bind_minus_CaNAB: CaM_slash_CaM_minus_Ca4 [geometry] + PP2B_slash_CaNAB_minus_Ca4 [geometry] <=> PP2B_slash_CaM_Ca_n_minus_CaNAB [geometry]
   rate = kf * CaM_slash_CaM_minus_Ca4 * PP2B_slash_CaNAB_minus_Ca4 - kb * PP2B_slash_CaM_Ca_n_minus_CaNAB
   with kf = 5.39995e-14 litre^2 10^-6 mole^-1 second^-1, kb = 9e-17 litre second^-1
27. PKA_slash_cAMP_minus_bind_minus_site_minus_B1: PKA_slash_R2C2 [geometry] + AC_slash_cAMP [geometry] <=> PKA_slash_R2C2_minus_cAMP [geometry]
   rate = kf * PKA_slash_R2C2 * AC_slash_cAMP - kb * PKA_slash_R2C2_minus_cAMP
   with kf = 4.86e-15 litre^2 10^-6 mole^-1 second^-1, kb = 2.97e-15 litre second^-1
   Hasler et al FASEB J 6:2734-2741 1992 say Kd =1e-7M for type II, 5.6e-8 M for type I. Take mean which comes to 2e-13 #/cell Smith et al PNAS USA 78:3 1591-1595 1981 have better data. First kf/kb=2.1e7/M = 3.5e-5 (#/cell). Ogreid and Doskeland Febs Lett 129:2 287-292 1981 have figs suggesting time course of complete assoc is < 1 min.
28. PKA_slash_cAMP_minus_bind_minus_site_minus_B2: PKA_slash_R2C2_minus_cAMP [geometry] + AC_slash_cAMP [geometry] <=> PKA_slash_R2C2_minus_cAMP2 [geometry]
   rate = kf * PKA_slash_R2C2_minus_cAMP * AC_slash_cAMP - kb * PKA_slash_R2C2_minus_cAMP2
   with kf = 4.86e-15 litre^2 10^-6 mole^-1 second^-1, kb = 2.97e-15 litre second^-1
   For now let us set this to the same Km (1e-7M) as site B. This gives kf/kb = .7e-7M * 1e6 / (6e5^2) : 1/(6e5^2) = 2e-13:2.77e-12 Smith et al have better values. They say that this is cooperative, so the consts are now kf/kb =8.3e-4
29. PKA_slash_cAMP_minus_bind_minus_site_minus_A1: PKA_slash_R2C2_minus_cAMP2 [geometry] + AC_slash_cAMP [geometry] <=> PKA_slash_R2C2_minus_cAMP3 [geometry]
   rate = kf * PKA_slash_R2C2_minus_cAMP2 * AC_slash_cAMP - kb * PKA_slash_R2C2_minus_cAMP3
   with kf = 6.75005e-15 litre^2 10^-6 mole^-1 second^-1, kb = 9.9e-15 litre second^-1
30. PKA_slash_cAMP_minus_bind_minus_site_minus_A2: AC_slash_cAMP [geometry] + PKA_slash_R2C2_minus_cAMP3 [geometry] <=> PKA_slash_R2C2_minus_cAMP4 [geometry]
   rate = kf * AC_slash_cAMP * PKA_slash_R2C2_minus_cAMP3 - kb * PKA_slash_R2C2_minus_cAMP4
   with kf = 6.75005e-15 litre^2 10^-6 mole^-1 second^-1, kb = 2.925e-15 litre second^-1
31. PKA_slash_Release_minus_C1: PKA_slash_R2C2_minus_cAMP4 [geometry] <=> PKA_slash_PKA_minus_active [geometry] + PKA_slash_R2C_minus_cAMP4 [geometry]
   rate = kf * PKA_slash_R2C2_minus_cAMP4 - kb * PKA_slash_PKA_minus_active * PKA_slash_R2C_minus_cAMP4
   with kf = 5.4e-15 litre second^-1, kb = 1.61998e-15 litre^2 10^-6 mole^-1 second^-1
   This has to be fast, as the activation of PKA by cAMP is also fast. kf was 10
32. PKA_slash_Release_minus_C2: PKA_slash_R2C_minus_cAMP4 [geometry] <=> PKA_slash_PKA_minus_active [geometry] + PKA_slash_R2_minus_cAMP4 [geometry]
   rate = kf * PKA_slash_R2C_minus_cAMP4 - kb * PKA_slash_PKA_minus_active * PKA_slash_R2_minus_cAMP4
   with kf = 5.4e-15 litre second^-1, kb = 1.61998e-15 litre^2 10^-6 mole^-1 second^-1
33. PKA_slash_inhib_minus_PKA: PKA_slash_PKA_minus_active [geometry] + PKA_slash_PKA_minus_inhibitor [geometry] <=> PKA_slash_inhibited_minus_PKA [geometry]
   rate = kf * PKA_slash_PKA_minus_active * PKA_slash_PKA_minus_inhibitor - kb * PKA_slash_inhibited_minus_PKA
   with kf = 5.39995e-15 litre^2 10^-6 mole^-1 second^-1, kb = 9e-17 litre second^-1
   This has to be set to zero for matching the expts in vitro. In vivo we need to consider the inhibition though. kf = 1e-5 kb = 1
34. AC_slash_CaM_minus_bind_minus_AC1: CaM_slash_CaM_minus_Ca4 [geometry] + AC_slash_AC1 [geometry] <=> AC_slash_AC1_minus_CaM [geometry]
   rate = kf * CaM_slash_CaM_minus_Ca4 * AC_slash_AC1 - kb * AC_slash_AC1_minus_CaM
   with kf = 4.49997e-15 litre^2 10^-6 mole^-1 second^-1, kb = 9e-17 litre second^-1
   Half-max at 20 nM CaM (Tang et al JBC 266:13 8595-8603 1991 kb/kf = 20 nM = 12000 #/cell so kf = kb/12000 = kb * 8.333e-5
35. AC_slash_dephosph_minus_AC2: AC_slash_AC2_star_ [geometry] <=> AC_slash_AC2 [geometry]
   rate = kf * AC_slash_AC2_star_ - kb * AC_slash_AC2
   with kf = 9e-18 litre second^-1, kb = 0 litre second^-1
   Random rate.
36. AC_slash_dephosph_minus_PDE: AC_slash_cAMP_minus_PDE_star_ [geometry] <=> AC_slash_cAMP_minus_PDE [geometry]
   rate = kf * AC_slash_cAMP_minus_PDE_star_ - kb * AC_slash_cAMP_minus_PDE
   with kf = 9e-19 litre second^-1, kb = 0 litre second^-1
   The rates for this are poorly constrained. In adipocytes (probably a different PDE) the dephosphorylation is complete within 15 min, but there are no intermediate time points so it could be much faster. Identity of phosphatase etc is still unknown.
37. AC_slash_CaM_bind_PDE1: AC_slash_PDE1 [geometry] + CaM_slash_CaM_minus_Ca4 [geometry] <=> AC_slash_CaM_dot_PDE1 [geometry]
   rate = kf * AC_slash_PDE1 * CaM_slash_CaM_minus_Ca4 - kb * AC_slash_CaM_dot_PDE1
   with kf = 6.47984e-14 litre^2 10^-6 mole^-1 second^-1, kb = 4.5e-16 litre second^-1
   For olf epi PDE1, affinity is 7 nM. Assume same for brain. Reaction should be pretty fast. Assume kb = 5/sec. Then kf = 5 / (0.007 * 6e5) = 1.2e-3
38. AC_slash_cAMP_diffusion: AC_slash_cAMP [geometry] <=> AC_slash_cAMP_in_dend [geometry_sbo_2_sbc_]
   rate = kf * AC_slash_cAMP - kb * AC_slash_cAMP_in_dend
   with kf = 2.7e-14 litre second^-1, kb = 2.7e-14 litre second^-1
   Represents diffusion, from a volume of 9e-20 to 5e-18. Assuming neck dimensions of 0.1 x 0.1 microns, this works out to a diffusion const of about 270 um^2/sec, which is pretty conservative. It is what cAMP does in frog cilia.
39. PP1_PSD_slash_dissoc_minus_PP1_minus_I1: PP1_PSD_slash_PP1_minus_I1 [geometry_sbo_1_sbc_] <=> PP1_PSD_slash_I1 [geometry_sbo_1_sbc_] + PP1_PSD_slash_PP1_minus_active_PSD [geometry_sbo_1_sbc_]
   rate = kf * PP1_PSD_slash_PP1_minus_I1 - kb * PP1_PSD_slash_I1 * PP1_PSD_slash_PP1_minus_active_PSD
   with kf = 1e-17 litre second^-1, kb = 0 litre^2 10^-6 mole^-1 second^-1
   Let us assume that the equil in this case is very far over to the right. This is probably safe.
40. PP1_PSD_slash_Inact_minus_PP1: PP1_PSD_slash_I1_star_ [geometry_sbo_1_sbc_] + PP1_PSD_slash_PP1_minus_active_PSD [geometry_sbo_1_sbc_] <=> PP1_PSD_slash_PP1_minus_I1_star_ [geometry_sbo_1_sbc_]
   rate = kf * PP1_PSD_slash_I1_star_ * PP1_PSD_slash_PP1_minus_active_PSD - kb * PP1_PSD_slash_PP1_minus_I1_star_
   with kf = 4.9998e-15 litre^2 10^-6 mole^-1 second^-1, kb = 1e-18 litre second^-1
   K inhib = 1nM from Cohen Ann Rev Bioch 1989, 4 nM from Foukes et al Assume 2 nM. kf /kb = 8.333e-4
41. AMPAR_slash_recycle_star__star_: AMPAR_memb_slash_A831_star__B831_star_ [geometry_sbo_1_sbc_] <=> AMPAR_slash_A831_star__B831_star_ [geometry] + AMPAR_memb_slash_Anchor [geometry_sbo_1_sbc_]
   rate = kf * AMPAR_memb_slash_A831_star__B831_star_ - kb * AMPAR_slash_A831_star__B831_star_ * AMPAR_memb_slash_Anchor
   with kf = 8e-21 litre second^-1, kb = 0 litre^2 10^-6 mole^-1 second^-1
42. AMPAR_slash_recycle__star_: AMPAR_memb_slash_A_B831_star_ [geometry_sbo_1_sbc_] <=> AMPAR_slash_A_B831_star_ [geometry] + AMPAR_memb_slash_Anchor [geometry_sbo_1_sbc_]
   rate = kf * AMPAR_memb_slash_A_B831_star_ - kb * AMPAR_slash_A_B831_star_ * AMPAR_memb_slash_Anchor
   with kf = 8e-21 litre second^-1, kb = 0 litre^2 10^-6 mole^-1 second^-1
43. AMPAR_slash_recycle_star__: AMPAR_memb_slash_A831_star__B [geometry_sbo_1_sbc_] <=> AMPAR_slash_A831_star__B [geometry] + AMPAR_memb_slash_Anchor [geometry_sbo_1_sbc_]
   rate = kf * AMPAR_memb_slash_A831_star__B - kb * AMPAR_slash_A831_star__B * AMPAR_memb_slash_Anchor
   with kf = 8e-21 litre second^-1, kb = 0 litre^2 10^-6 mole^-1 second^-1
44. AMPAR_slash_recycle__: AMPAR_memb_slash_A_B [geometry_sbo_1_sbc_] <=> AMPAR_slash_A_B [geometry] + AMPAR_memb_slash_Anchor [geometry_sbo_1_sbc_]
   rate = kf * AMPAR_memb_slash_A_B - kb * AMPAR_slash_A_B * AMPAR_memb_slash_Anchor
   with kf = 8e-21 litre second^-1, kb = 0 litre^2 10^-6 mole^-1 second^-1
45. AMPAR_slash_degrade_star__star_: AMPAR_slash_A835_star_845_star__B835_star_845_star_ [geometry] <=> AMPAR_slash_AMPAR_deg [geometry]
   rate = kf * AMPAR_slash_A835_star_845_star__B835_star_845_star_ - kb * AMPAR_slash_AMPAR_deg
   with kf = 3.24e-21 litre second^-1, kb = 0 litre second^-1
46. AMPAR_slash_degrade__star_: AMPAR_slash_A845_star__B831_star_845_star_ [geometry] <=> AMPAR_slash_AMPAR_deg [geometry]
   rate = kf * AMPAR_slash_A845_star__B831_star_845_star_ - kb * AMPAR_slash_AMPAR_deg
   with kf = 3.24e-21 litre second^-1, kb = 0 litre second^-1
47. AMPAR_slash_degrade_star__: AMPAR_slash_A831_star_845_star__B845_star_ [geometry] <=> AMPAR_slash_AMPAR_deg [geometry]
   rate = kf * AMPAR_slash_A831_star_845_star__B845_star_ - kb * AMPAR_slash_AMPAR_deg
   with kf = 3.24e-21 litre second^-1, kb = 0 litre second^-1
48. AMPAR_slash_degrade__: AMPAR_slash_A845_star__B845_star_ [geometry] <=> AMPAR_slash_AMPAR_deg [geometry]
   rate = kf * AMPAR_slash_A845_star__B845_star_ - kb * AMPAR_slash_AMPAR_deg
   with kf = 3.24e-21 litre second^-1, kb = 0 litre second^-1
49. AMPAR_slash_exo_reg_star__star_: AMPAR_slash_A835_star_845_star__B835_star_845_star_ [geometry] + AMPAR_memb_slash_Anchor [geometry_sbo_1_sbc_] <=> AMPAR_memb_slash_A835_star_845_star__B835_star_845_star_ [geometry_sbo_1_sbc_]
   rate = kf * AMPAR_slash_A835_star_845_star__B835_star_845_star_ * AMPAR_memb_slash_Anchor - kb * AMPAR_memb_slash_A835_star_845_star__B835_star_845_star_
   with kf = 1.08e-19 litre^2 10^-6 mole^-1 second^-1, kb = 8e-20 litre second^-1
50. AMPAR_slash_exo_reg__star_: AMPAR_slash_A845_star__B831_star_845_star_ [geometry] + AMPAR_memb_slash_Anchor [geometry_sbo_1_sbc_] <=> AMPAR_memb_slash_A845_star__B831_star_845_star_ [geometry_sbo_1_sbc_]
   rate = kf * AMPAR_slash_A845_star__B831_star_845_star_ * AMPAR_memb_slash_Anchor - kb * AMPAR_memb_slash_A845_star__B831_star_845_star_
   with kf = 1.08e-19 litre^2 10^-6 mole^-1 second^-1, kb = 8e-20 litre second^-1
51. AMPAR_slash_exo_reg_star__: AMPAR_slash_A831_star_845_star__B845_star_ [geometry] + AMPAR_memb_slash_Anchor [geometry_sbo_1_sbc_] <=> AMPAR_memb_slash_A831_star_845_star__B845_star_ [geometry_sbo_1_sbc_]
   rate = kf * AMPAR_slash_A831_star_845_star__B845_star_ * AMPAR_memb_slash_Anchor - kb * AMPAR_memb_slash_A831_star_845_star__B845_star_
   with kf = 1.08e-19 litre^2 10^-6 mole^-1 second^-1, kb = 8e-20 litre second^-1
52. AMPAR_slash_exo_reg__: AMPAR_slash_A845_star__B845_star_ [geometry] + AMPAR_memb_slash_Anchor [geometry_sbo_1_sbc_] <=> AMPAR_memb_slash_A845_star__B845_star_ [geometry_sbo_1_sbc_]
   rate = kf * AMPAR_slash_A845_star__B845_star_ * AMPAR_memb_slash_Anchor - kb * AMPAR_memb_slash_A845_star__B845_star_
   with kf = 1.08e-19 litre^2 10^-6 mole^-1 second^-1, kb = 8e-20 litre second^-1
   Exo rates are scaled from earlier model versions to account for binding of anchor. We have about 200 molecules of anchor in the whole model. Here we select rates to give us a max of about 150 molecules of GluR at the synapse.
53. AMPAR_slash_turnover: AMPAR_slash_AMPAR_bulk [geometry_sbo_2_sbc_] <=> AMPAR_slash_A_B [geometry]
   rate = kf * AMPAR_slash_AMPAR_bulk - kb * AMPAR_slash_A_B
   with kf = 9e-17 litre second^-1, kb = 9e-17 litre second^-1
   Represents both synthesis and degradation of the receptor. The rate is set to be rather fast for now. The forward rate also includes scaling terms because the AMPAR_bulk is in the dendritic volume of 5e-18. This means that we need to lower Kf to account for the difference in volumes. Effectively Kf is 1/sec, but the scaled version becomes 9e-20/5e-18 = 0.018
54. AMPAR_slash_endo_const: AMPAR_memb_slash_GluR23_M [geometry_sbo_1_sbc_] <=> AMPAR_slash_GluR23_I [geometry]
   rate = kf * AMPAR_memb_slash_GluR23_M - kb * AMPAR_slash_GluR23_I
   with kf = 3.5e-21 litre second^-1, kb = 1.26e-19 litre second^-1
55. PKC_minus_stoch_minus_input: PKC_minus_control [geometry] <=> PKC_minus_active [geometry]
   rate = kf * PKC_minus_control - kb * PKC_minus_active
   with kf = 2.25e-16 litre second^-1, kb = 2.25e-16 litre second^-1
56. Ca_stoch_cyt: Ca_control_cyt [geometry] <=> Ca [geometry]
   rate = kf * Ca_control_cyt - kb * Ca
   with kf = 9e-15 litre second^-1, kb = 9e-15 litre second^-1
57. Ca_stoch_PSD: Ca_control_PSD [geometry_sbo_1_sbc_] <=> Ca_minus_PSD [geometry_sbo_1_sbc_]
   rate = kf * Ca_control_PSD - kb * Ca_minus_PSD
   with kf = 1e-15 litre second^-1, kb = 1e-15 litre second^-1
58. CaMKII_slash_tot_CaM_CaMKII_slash_CaM_act_305_1: CaMKII_slash_CaMKII_minus_thr286 [geometry] + CaMKII_slash_tot_CaM_CaMKII [geometry] <=> CaMKII_slash_tot_CaM_CaMKII_slash_CaM_act_305_slash_CaM_act_305_cplx [geometry]
   rate = k1 * CaMKII_slash_CaMKII_minus_thr286 * CaMKII_slash_tot_CaM_CaMKII - k2 * CaMKII_slash_tot_CaM_CaMKII_slash_CaM_act_305_slash_CaM_act_305_cplx
   with k1 = 2.37673e-17 litre^2 10^-6 mole^-1 second^-1, k2 = 2.16e-15 litre second^-1
   Rates from autocamtide phosphorylation, from Hanson and Schulman JBC 267:24 17216-17224 1992. Jan 1 1998: Speed up 12x to match fig 5.
59. CaMKII_slash_tot_CaM_CaMKII_slash_CaM_act_305_2: CaMKII_slash_tot_CaM_CaMKII_slash_CaM_act_305_slash_CaM_act_305_cplx [geometry] => CaMKII_slash_CaMKII_star__star__star_ [geometry] + CaMKII_slash_tot_CaM_CaMKII [geometry]
   rate = k3 * CaMKII_slash_tot_CaM_CaMKII_slash_CaM_act_305_slash_CaM_act_305_cplx
   with k3 = 5.4e-16 litre second^-1
60. CaMKII_slash_tot_CaM_CaMKII_slash_CaM_act_286_1: CaMKII_slash_CaMKII_minus_CaM [geometry] + CaMKII_slash_tot_CaM_CaMKII [geometry] <=> CaMKII_slash_tot_CaM_CaMKII_slash_CaM_act_286_slash_CaM_act_286_cplx [geometry]
   rate = k1 * CaMKII_slash_CaMKII_minus_CaM * CaMKII_slash_tot_CaM_CaMKII - k2 * CaMKII_slash_tot_CaM_CaMKII_slash_CaM_act_286_slash_CaM_act_286_cplx
   with k1 = 1.9806e-18 litre^2 10^-6 mole^-1 second^-1, k2 = 1.8e-16 litre second^-1
61. CaMKII_slash_tot_CaM_CaMKII_slash_CaM_act_286_2: CaMKII_slash_tot_CaM_CaMKII_slash_CaM_act_286_slash_CaM_act_286_cplx [geometry] => CaMKII_slash_CaMKII_minus_thr286_star__minus_CaM [geometry] + CaMKII_slash_tot_CaM_CaMKII [geometry]
   rate = k3 * CaMKII_slash_tot_CaM_CaMKII_slash_CaM_act_286_slash_CaM_act_286_cplx
   with k3 = 4.5e-17 litre second^-1
62. CaMKII_slash_tot_autonomous_CaMKII_slash_auton_305_1: CaMKII_slash_CaMKII_minus_thr286 [geometry] + CaMKII_slash_tot_autonomous_CaMKII [geometry] <=> CaMKII_slash_tot_autonomous_CaMKII_slash_auton_305_slash_auton_305_cplx [geometry]
   rate = k1 * CaMKII_slash_CaMKII_minus_thr286 * CaMKII_slash_tot_autonomous_CaMKII - k2 * CaMKII_slash_tot_autonomous_CaMKII_slash_auton_305_slash_auton_305_cplx
   with k1 = 1.54286e-17 litre^2 10^-6 mole^-1 second^-1, k2 = 2.16e-15 litre second^-1
   See Hanson and Schulman again, for afterburst rates of phosph.
63. CaMKII_slash_tot_autonomous_CaMKII_slash_auton_305_2: CaMKII_slash_tot_autonomous_CaMKII_slash_auton_305_slash_auton_305_cplx [geometry] => CaMKII_slash_CaMKII_star__star__star_ [geometry] + CaMKII_slash_tot_autonomous_CaMKII [geometry]
   rate = k3 * CaMKII_slash_tot_autonomous_CaMKII_slash_auton_305_slash_auton_305_cplx
   with k3 = 5.4e-16 litre second^-1
64. CaMKII_slash_tot_autonomous_CaMKII_slash_auton_286_1: CaMKII_slash_CaMKII_minus_CaM [geometry] + CaMKII_slash_tot_autonomous_CaMKII [geometry] <=> CaMKII_slash_tot_autonomous_CaMKII_slash_auton_286_slash_auton_286_cplx [geometry]
   rate = k1 * CaMKII_slash_CaMKII_minus_CaM * CaMKII_slash_tot_autonomous_CaMKII - k2 * CaMKII_slash_tot_autonomous_CaMKII_slash_auton_286_slash_auton_286_cplx
   with k1 = 1.28576e-18 litre^2 10^-6 mole^-1 second^-1, k2 = 1.8e-16 litre second^-1
65. CaMKII_slash_tot_autonomous_CaMKII_slash_auton_286_2: CaMKII_slash_tot_autonomous_CaMKII_slash_auton_286_slash_auton_286_cplx [geometry] => CaMKII_slash_CaMKII_minus_thr286_star__minus_CaM [geometry] + CaMKII_slash_tot_autonomous_CaMKII [geometry]
   rate = k3 * CaMKII_slash_tot_autonomous_CaMKII_slash_auton_286_slash_auton_286_cplx
   with k3 = 4.5e-17 litre second^-1
66. CaMKII_slash_tot_minus_auto_minus_PSD_slash_auton_minus_305_minus_PSD_1: CaMKII_slash_CaMKII_minus_thr286_minus_PSD [geometry_sbo_1_sbc_] + CaMKII_slash_tot_minus_auto_minus_PSD [geometry_sbo_1_sbc_] <=> CaMKII_slash_tot_minus_auto_minus_PSD_slash_auton_minus_305_minus_PSD_slash_auton_minus_305_minus_PSD_cplx [geometry_sbo_1_sbc_]
   rate = k1 * CaMKII_slash_CaMKII_minus_thr286_minus_PSD * CaMKII_slash_tot_minus_auto_minus_PSD - k2 * CaMKII_slash_tot_minus_auto_minus_PSD_slash_auton_minus_305_minus_PSD_slash_auton_minus_305_minus_PSD_cplx
   with k1 = 2.4e-18 litre^2 10^-6 mole^-1 second^-1, k2 = 2.4e-16 litre second^-1
67. CaMKII_slash_tot_minus_auto_minus_PSD_slash_auton_minus_305_minus_PSD_2: CaMKII_slash_tot_minus_auto_minus_PSD_slash_auton_minus_305_minus_PSD_slash_auton_minus_305_minus_PSD_cplx [geometry_sbo_1_sbc_] => CaMKII_slash_CaMKII_star__star__star__minus_PSD [geometry_sbo_1_sbc_] + CaMKII_slash_tot_minus_auto_minus_PSD [geometry_sbo_1_sbc_]
   rate = k3 * CaMKII_slash_tot_minus_auto_minus_PSD_slash_auton_minus_305_minus_PSD_slash_auton_minus_305_minus_PSD_cplx
   with k3 = 6e-17 litre second^-1
68. CaMKII_slash_tot_minus_auto_minus_PSD_slash_auton_minus_286_minus_PSD_1: CaMKII_slash_CaMKII_minus_CaM_minus_PSD [geometry_sbo_1_sbc_] + CaMKII_slash_tot_minus_auto_minus_PSD [geometry_sbo_1_sbc_] <=> CaMKII_slash_tot_minus_auto_minus_PSD_slash_auton_minus_286_minus_PSD_slash_auton_minus_286_minus_PSD_cplx [geometry_sbo_1_sbc_]
   rate = k1 * CaMKII_slash_CaMKII_minus_CaM_minus_PSD * CaMKII_slash_tot_minus_auto_minus_PSD - k2 * CaMKII_slash_tot_minus_auto_minus_PSD_slash_auton_minus_286_minus_PSD_slash_auton_minus_286_minus_PSD_cplx
   with k1 = 1.99998e-19 litre^2 10^-6 mole^-1 second^-1, k2 = 2e-17 litre second^-1
69. CaMKII_slash_tot_minus_auto_minus_PSD_slash_auton_minus_286_minus_PSD_2: CaMKII_slash_tot_minus_auto_minus_PSD_slash_auton_minus_286_minus_PSD_slash_auton_minus_286_minus_PSD_cplx [geometry_sbo_1_sbc_] => CaMKII_slash_CaMKII_minus_thr286_minus_CaM_minus_PSD [geometry_sbo_1_sbc_] + CaMKII_slash_tot_minus_auto_minus_PSD [geometry_sbo_1_sbc_]
   rate = k3 * CaMKII_slash_tot_minus_auto_minus_PSD_slash_auton_minus_286_minus_PSD_slash_auton_minus_286_minus_PSD_cplx
   with k3 = 5e-18 litre second^-1
70. CaMKII_slash_actCaMKII_minus_PSD_slash_CaMKII_1: AMPAR_memb_slash_A845_star__B845_star_ [geometry_sbo_1_sbc_] + CaMKII_slash_actCaMKII_minus_PSD [geometry_sbo_1_sbc_] <=> CaMKII_slash_actCaMKII_minus_PSD_slash_CaMKII_slash_CaMKII_cplx [geometry_sbo_1_sbc_]
   rate = k1 * AMPAR_memb_slash_A845_star__B845_star_ * CaMKII_slash_actCaMKII_minus_PSD - k2 * CaMKII_slash_actCaMKII_minus_PSD_slash_CaMKII_slash_CaMKII_cplx
   with k1 = 2.77776e-19 litre^2 10^-6 mole^-1 second^-1, k2 = 2e-17 litre second^-1
71. CaMKII_slash_actCaMKII_minus_PSD_slash_CaMKII_2: CaMKII_slash_actCaMKII_minus_PSD_slash_CaMKII_slash_CaMKII_cplx [geometry_sbo_1_sbc_] => AMPAR_memb_slash_A831_star_845_star__B845_star_ [geometry_sbo_1_sbc_] + CaMKII_slash_actCaMKII_minus_PSD [geometry_sbo_1_sbc_]
   rate = k3 * CaMKII_slash_actCaMKII_minus_PSD_slash_CaMKII_slash_CaMKII_cplx
   with k3 = 5e-18 litre second^-1
72. CaMKII_slash_actCaMKII_minus_PSD_slash_CaMKII_sbo_1_sbc__1: AMPAR_memb_slash_A_B845_star_ [geometry_sbo_1_sbc_] + CaMKII_slash_actCaMKII_minus_PSD [geometry_sbo_1_sbc_] <=> CaMKII_slash_actCaMKII_minus_PSD_slash_CaMKII_sbo_1_sbc__slash_CaMKII_sbo_1_sbc__cplx [geometry_sbo_1_sbc_]
   rate = k1 * AMPAR_memb_slash_A_B845_star_ * CaMKII_slash_actCaMKII_minus_PSD - k2 * CaMKII_slash_actCaMKII_minus_PSD_slash_CaMKII_sbo_1_sbc__slash_CaMKII_sbo_1_sbc__cplx
   with k1 = 2.77776e-19 litre^2 10^-6 mole^-1 second^-1, k2 = 2e-17 litre second^-1